Curated chemical-gene interactions, Comparative Toxicogenomics Database (part 1 of 3)
Organism: Mus musculus

The compound results in decreased expression of mRNA:
- Alyref, Bcl6, Btg1, Ccl25, Ccna2, Ccnd3, Ccr9, Cd2, Cd27, Cd28, Cd3d, Cd3e, Cd3g, Cd4, Cd40, Cd5, Cd6, Cd69, Cd8a, Cd8b1, Cdk2, Cdkn2d, Csk, Cxcr4, Dntt, Dusp2, Egr1, Egr2, G3bp1, Gata3, Gfi1, Gzma, Ifngr1, Il16, Irag2, Itk, Klf13, Lat, Lck, Lef1, Mcm5, Nfatc3, Pcna, Ptcra, Ptprc, Rad51, Rag1, Rrm1, Satb1, Sit1, Socs1, Stat5b, Stk4, Tcf7, Thy1, Tubb2b, Was, Xrcc6, Zap70 (PMID 21041162)
- Apoe, Bsg, Cd74, Cd79b, Cd83, Chga, G6pc2, H13, Igfbp5, Igh-V, Igh-VJ558, Igkc, Igk-V8, Jchain, Mfge8, Ndufs2, Nrp1, Pcsk2, Postn, Prlr, Scg3, Slc2a2, Slpi, Sparc, Stip1, Tcrb-J, Tmed3 (PMID 15331540)
- Gjb1, Krt8, Ltf, Mup2, Mup5 (PMID 21621594)
- Il2, Tlr2, Tlr4, Tlr6, Tnf (PMID 32151603)
- Cyp11a1, Cyp17a1, Hsd3b, Star (PMID 39239657)
- Gdf9, Gja1, Gja4, Has2 (PMID 37863343)
- Cat, Gpx1, Sod1 (PMID 23542512)
- Gclm, Hmox1, Nqo1 (PMID 39952379)
- Ifng, Il10, Il4 (PMID 11014644)
- Bcl2, Bcl2l1 (PMID 33737021)
- Ctsl, Per1 (PMID 30760223)
- Foxp3, Tnfrsf18 (PMID 15591121)
- Fshr (PMID 31557371)
- Gclc (PMID 27633142)
- Nfe2l2 (PMID 32129080)
- Stat3 (PMID 37853057)
- Upk2 (PMID 27234646)

The compound results in increased expression of mRNA:
- Acod1, Ca2, Ccl7, Ccr5, Cd14, Cdkn1a, Clic4, Cxcl1, Cxcl5, Cxcl9, Fpr2, Gbp3, Gzmb, Hif1a, Ifi202b, Ifit2, Il12b, Il1a, Il1b, Il1rn, Irgm2, Lcn2, Ly6a, Mmp3, Muc13, Nfkbiz, Pigr, Ptgs2, Ptp4a1, Reg3a, Reg3b, Reg3g, Saa3, Slfn4, Snx10, Sod2, Thbs1, Ubd, Vcam1, Xist (PMID 15331540)
- Alcam, Apoe, Bcl2l2, C1qa, C3, Capn2, Casp1, Ccl8, Ccl9, Ccnd2, Cd151, Cd38, Cdkn1c, Cfb, Comt, Cxcr6, Fcer1g, Fcgr3, Fcgrt, Gem, Gpx3, H2-K1, Ifi204, Il13ra1, Il15ra, Klf2, Ltbr, Ly6c1, Nampt, Nqo1, Pla2g4a, Ptgs1, Stat1, Tgfbr2, Tyrobp (PMID 21041162)
- Arg1, Ccl2, Il10, Tgfb1 (PMID 21068404)
- Bax, Casp3, Casp9, Trpm2 (PMID 39952379)
- Ifng, Il2, Il4, Il5 (PMID 11006010)
- Cyp2b10, Cyp2c29, Cyp3a13 (PMID 24819615)
- Ercc2, Lama5, Tnfrsf19 (PMID 30760223)
- Gbp2b, Tafa5, Zfp459 (PMID 21621594)
- Crh, Gal (PMID 17335920)
- Bscl2 (PMID 22003191)
- Cxcl12 (PMID 16337237)
- Fos (PMID 18093676)
- Hamp (PMID 32129080)
- Il6 (PMID 10052129)
- Kitl (PMID 12662436)
- Nos2 (PMID 10607705)
- Sirt3 (PMID 37863343)

The compound results in decreased expression of protein:
- Atg5, Atg7, Becn1, Cldn1, Foxp3, Gata3, Il1b, Il21, Il23a, Il4, Ocln, Rorc, Tbx21, Tgfb3, Tjp1 (PMID 32151603)
- Ifng, Igha, Ighg1, Il12a, Il12b, Tnf (PMID 37853057)
- Csf2, Epo, Kit, Thpo (PMID 38348709)
- Cyp11a1, Cyp17a1, Hsd3b, Star (PMID 39239657)
- Cat, Gclc, Nqo1 (PMID 27633142)
- Ccl3, Cxcl9, Il17a (PMID 21880982)
- Ireb2, Slc40a1, Tfrc (PMID 32129080)
- Bcl2, Ppara (PMID 29753871)
- Ccnd1, Mki67 (PMID 33737021)
- Gpx4, Slc7a11 (PMID 37690746)
- Igf1, Igfbp3 (PMID 39079574)
- Amh (PMID 38825044)
- Ogg1 (PMID 27032448)
- Txn1 (PMID 30506662)
- Upk2 (PMID 27234646)

The compound results in increased expression of protein:
- Bad, Bax, Nos2, Ptgs2, Tlr9, Tnf (PMID 29753871)
- Fshb, Lhb, Parp1, S100a1, S100b (PMID 39952379)
- Cacna1h, Cth, Egr1, Usp5 (PMID 29129814)
- CKMB, Nlrp3, Tlr4, Tnni3 (PMID 38278497)
- Casp3, Casp9, Txnip (PMID 30506662)
- Cxcl10, Cxcl11, Cxcl9 (PMID 18957084)
- Acsl4, H2ax (PMID 37690746)
- Cxcl1, Il1b (PMID 18483878)
- Fth1, Ftl1 (PMID 32129080)
- Il4, Il5 (PMID 11006010)
- Bcl2 (PMID 39079574)
- Becn1 (PMID 38348709)
- Il6 (PMID 10052129)
- Ngf (PMID 18299998)
- Rela (PMID 38825044)
- Tac1 (PMID 22842586)
- Tacr1 (PMID 18210232)

The compound affects the expression of mRNA:
- Cxcl10, Cxcl3, Cxcl9, Ifng, Il12b, Tnf (PMID 18957084)
- Cxcl12, Flt3l, Kitl, Osm, Tgfb1 (PMID 12624490)
- Mucl1 (PMID 21621594)

The compound results in decreased activity of protein:
- Cyp1a1, Cyp1a2, Cyp2a4, CYP2C9, CYP3A4 (PMID 18420780)
- Cat, Gsr (PMID 21772021)
- Txnrd1 (PMID 19168513)

The compound results in increased phosphorylation of protein:
- Mapk1, Mapk3, Mapk8 (PMID 19696094)
- Mtor, Prkaa1 (PMID 38348709)
- Nfkbia, Rela (PMID 30506662)

The compound results in decreased secretion of protein:
- Ifng, Il15, Il2, Il23a, Il6 (PMID 23395935)
- Gnrh1 (PMID 39239657)

The compound binds to protein:
- Drd1, Drd2 (PMID 11180191)

The compound results in increased activity of protein:
- Gpt (PMID 29753871)
- Mpo (PMID 39378958)

The compound affects the expression of protein:
- Afp (PMID 6177358)

The compound results in increased cleavage of protein:
- Casp3 (PMID 38278497)

The compound affects the activity of protein:
- Cat (PMID 20052769)

The compound results in increased expression of protein modified form:
- Creb1 (PMID 18299998)

The compound results in increased expression of:
- Fas (PMID 16166447)

The compound results in increased mutagenesis of gene:
- Hprt1 (PMID 17116724)

The compound results in increased lipidation of protein:
- Map1lc3b (PMID 38348709)

The compound results in decreased phosphorylation of protein:
- Stat3 (PMID 21880982)

Interactions in context:
- Dexrazoxane inhibits the reaction [the compound results in increased expression of ACSL4 protein] (PMID 37690746)
- Donepezil inhibits the reaction [the compound results in decreased expression of AMH protein] (PMID 38825044)
- Gly(14)-Humanin inhibits the reaction [the compound results in decreased expression of AMH protein] (PMID 39079574)
- Mots-C peptide, mouse inhibits the reaction [the compound results in decreased expression of AMH protein] (PMID 39079574)
- Fungal Polysaccharides inhibits the reaction [the compound results in decreased expression of ATG5 protein] (PMID 32151603)
- Levamisole inhibits the reaction [the compound results in decreased expression of ATG5 protein] (PMID 32151603)
- Fungal Polysaccharides inhibits the reaction [the compound results in decreased expression of ATG7 protein] (PMID 32151603)
- Levamisole inhibits the reaction [the compound results in decreased expression of ATG7 protein] (PMID 32151603)
- Fungal Polysaccharides inhibits the reaction [the compound results in increased expression of BAD protein] (PMID 29753871)
- Fungal Polysaccharides inhibits the reaction [the compound results in increased expression of BAX protein] (PMID 29753871)
- ganoderic acid A inhibits the reaction [the compound results in increased expression of BAX protein] (PMID 30506662)
- Mots-C peptide, mouse inhibits the reaction [the compound results in increased expression of BAX protein] (PMID 39079574)
- TRPM2 protein affects the reaction [the compound results in increased expression of BAX mRNA] (PMID 39952379)
- Fungal Polysaccharides inhibits the reaction [the compound results in decreased expression of BCL2 protein] (PMID 29753871)
- ganoderic acid A inhibits the reaction [the compound results in decreased expression of BCL2 protein] (PMID 30506662)
- Mots-C peptide, mouse inhibits the reaction [the compound results in increased expression of BCL2 protein] (PMID 39079574)
- asperuloside promotes the reaction [the compound results in increased expression of BECN1 protein] (PMID 38348709)
- CSF2 protein promotes the reaction [the compound results in increased expression of BECN1 protein] (PMID 38348709)
- dorsomorphin inhibits the reaction [asperuloside promotes the reaction [the compound results in increased expression of BECN1 protein]] (PMID 38348709)
- dorsomorphin inhibits the reaction [the compound results in increased expression of BECN1 protein] (PMID 38348709)
- Fungal Polysaccharides inhibits the reaction [the compound results in decreased expression of BECN1 protein] (PMID 32151603)
- Levamisole inhibits the reaction [the compound results in decreased expression of BECN1 protein] (PMID 32151603)
- 3-cyanoalanine inhibits the reaction [[N,N,N',N'-tetrakis(2-pyridylmethyl)ethylenediamine co-treated with the compound] results in increased expression of CACNA1H protein] (PMID 29129814)
- [N,N,N',N'-tetrakis(2-pyridylmethyl)ethylenediamine co-treated with the compound] results in increased expression of CACNA1H protein (PMID 29129814)
- Donepezil inhibits the reaction [the compound results in increased expression of CASP3 protein] (PMID 38825044)
- Fenofibrate inhibits the reaction [the compound results in increased cleavage of CASP3 protein] (PMID 38278497)
- ganoderic acid A inhibits the reaction [the compound results in increased expression of CASP3 protein] (PMID 30506662)
- levocabastine inhibits the reaction [the compound results in increased cleavage of CASP3 protein] (PMID 38278497)
- TRPM2 protein affects the reaction [the compound results in increased expression of CASP3 mRNA] (PMID 39952379)
- ganoderic acid A inhibits the reaction [the compound results in increased expression of CASP9 protein] (PMID 30506662)
- Buthionine Sulfoximine promotes the reaction [the compound results in decreased activity of CAT protein] (PMID 21772021)
- cinnamic acid inhibits the reaction [the compound affects the activity of CAT protein] (PMID 22285266)
- the compound promotes the reaction [NFE2L2 gene mutant form results in decreased expression of CAT protein] (PMID 27633142)
- Eicosapentaenoic Acid inhibits the reaction [the compound affects the activity of CAT protein] (PMID 20052769)
- Fenofibrate inhibits the reaction [the compound results in decreased activity of CAT protein] (PMID 38278497)
- Fungal Polysaccharides inhibits the reaction [the compound results in decreased activity of CAT protein] (PMID 29753871)
- levocabastine inhibits the reaction [the compound results in decreased activity of CAT protein] (PMID 38278497)
- NFE2L2 gene mutant form promotes the reaction [the compound results in decreased expression of CAT protein] (PMID 27633142)
- Plant Extracts inhibits the reaction [Buthionine Sulfoximine promotes the reaction [the compound results in decreased activity of CAT protein]] (PMID 21772021)
- Plant Extracts inhibits the reaction [the compound results in decreased activity of CAT protein] (PMID 21772021)
- Plant Extracts inhibits the reaction [the compound results in decreased expression of CAT mRNA] (PMID 23542512)
- Fenofibrate inhibits the reaction [the compound results in increased expression of CKMB protein] (PMID 38278497)
- levocabastine inhibits the reaction [the compound results in increased expression of CKMB protein] (PMID 38278497)
- Fungal Polysaccharides inhibits the reaction [the compound results in decreased expression of CLDN1 protein] (PMID 32151603)
- Levamisole inhibits the reaction [the compound results in decreased expression of CLDN1 protein] (PMID 32151603)
- [the compound co-treated with Sizofiran] results in increased expression of CSF1 mRNA (PMID 10052129)
- asperuloside inhibits the reaction [the compound results in decreased expression of CSF2 protein] (PMID 38348709)
- CSF2 protein inhibits the reaction [the compound results in decreased expression of EPO protein] (PMID 38348709)
- CSF2 protein inhibits the reaction [the compound results in decreased expression of KIT protein] (PMID 38348709)
- CSF2 protein inhibits the reaction [the compound results in decreased expression of THPO protein] (PMID 38348709)
- CSF2 protein inhibits the reaction [the compound results in increased phosphorylation of MTOR protein] (PMID 38348709)
- CSF2 protein promotes the reaction [the compound results in increased lipidation of MAP1LC3B protein] (PMID 38348709)
- CSF2 protein promotes the reaction [the compound results in increased phosphorylation of PRKAA1 protein] (PMID 38348709)
- dorsomorphin inhibits the reaction [asperuloside inhibits the reaction [the compound results in decreased expression of CSF2 protein]] (PMID 38348709)
- [the compound co-treated with Mecamylamine] results in increased expression of CTSD mRNA (PMID 18433785)
- 5-(N-methyl-N-propargylaminomethyl)-8-hydroxyquinoline inhibits the reaction [the compound results in decreased expression of CTSL mRNA] (PMID 30760223)
- VIP protein inhibits the reaction [the compound results in increased expression of CXCL1 protein] (PMID 18483878)
- CXCL10 protein results in increased susceptibility to the compound (PMID 18957084)
- [the compound co-treated with Dexamethasone] inhibits the reaction [Paraquat results in increased expression of CXCL2 mRNA] (PMID 36031164)
- Flavonoids inhibits the reaction [the compound results in decreased expression of CYP11A1 mRNA] (PMID 39239657)
- Flavonoids inhibits the reaction [the compound results in decreased expression of CYP11A1 protein] (PMID 39239657)
- Flavonoids inhibits the reaction [the compound results in decreased expression of CYP17A1 protein] (PMID 39239657)
- DCN protein inhibits the reaction [TGFB1 protein results in decreased susceptibility to [the compound co-treated with Cisplatin co-treated with Melphalan co-treated with Thiotepa]] (PMID 9509296)
- 3-cyanoalanine inhibits the reaction [[N,N,N',N'-tetrakis(2-pyridylmethyl)ethylenediamine co-treated with the compound] results in increased expression of EGR1 protein] (PMID 29129814)
- [N,N,N',N'-tetrakis(2-pyridylmethyl)ethylenediamine co-treated with the compound] results in increased expression of EGR1 protein (PMID 29129814)
- asperuloside inhibits the reaction [the compound results in decreased expression of EPO protein] (PMID 38348709)
- dorsomorphin inhibits the reaction [asperuloside inhibits the reaction [the compound results in decreased expression of EPO protein]] (PMID 38348709)
- 5-(N-methyl-N-propargylaminomethyl)-8-hydroxyquinoline inhibits the reaction [the compound results in increased expression of ERCC2 mRNA] (PMID 30760223)
- Capsaicin inhibits the reaction [the compound results in increased expression of FOS mRNA] (PMID 18093676)
- Fungal Polysaccharides inhibits the reaction [the compound results in decreased expression of FOXP3 protein] (PMID 32151603)
- Levamisole inhibits the reaction [the compound results in decreased expression of FOXP3 protein] (PMID 32151603)
- coenzyme Q10 inhibits the reaction [the compound results in decreased expression of FSHR mRNA] (PMID 31557371)
- Fungal Polysaccharides inhibits the reaction [the compound results in decreased expression of GATA3 protein] (PMID 32151603)
- Levamisole inhibits the reaction [the compound results in decreased expression of GATA3 protein] (PMID 32151603)
- the compound promotes the reaction [NFE2L2 gene mutant form results in decreased expression of GCLC protein] (PMID 27633142)
- TRPM2 protein affects the reaction [the compound results in decreased expression of GCLM mRNA] (PMID 39952379)
- Carnitine inhibits the reaction [the compound results in decreased expression of GDF9 mRNA] (PMID 37863343)
- Carnitine inhibits the reaction [the compound results in decreased expression of GJA1 mRNA] (PMID 37863343)
- Carnitine inhibits the reaction [the compound results in decreased expression of GJA4 mRNA] (PMID 37863343)
- Flavonoids inhibits the reaction [the compound results in decreased secretion of GNRH1 protein] (PMID 39239657)
- Fungal Polysaccharides inhibits the reaction [the compound results in increased activity of GPT protein] (PMID 29753871)
- ganoderic acid A inhibits the reaction [the compound results in increased activity of GPT protein] (PMID 30506662)
- Plant Extracts inhibits the reaction [the compound results in decreased expression of GPX1 mRNA] (PMID 23542512)
- Dexrazoxane inhibits the reaction [the compound results in decreased expression of GPX4 protein] (PMID 37690746)
- Buthionine Sulfoximine promotes the reaction [the compound results in decreased activity of GSR protein] (PMID 21772021)
- [the compound co-treated with Cisplatin co-treated with Carmustine] results in decreased activity of GSR protein (PMID 12114195)
- [[the compound co-treated with Cisplatin co-treated with Carmustine] results in decreased activity of GSR protein] which results in increased abundance of Glutathione Disulfide (PMID 12114195)
- Plant Extracts inhibits the reaction [Buthionine Sulfoximine promotes the reaction [the compound results in decreased activity of GSR protein]] (PMID 21772021)
- Plant Extracts inhibits the reaction [the compound results in decreased activity of GSR protein] (PMID 21772021)
- GSTP1 protein affects the reaction [the compound results in increased phosphorylation of MAPK8 protein] (PMID 19696094)
- GSTP1 protein affects the susceptibility to the compound (PMID 19696094)
- GSTP1 protein results in decreased susceptibility to the compound (PMID 10954901)
- Mesna inhibits the reaction [GSTP1 protein affects the reaction [the compound results in increased phosphorylation of MAPK8 protein]] (PMID 19696094)
- GSTP2 protein affects the reaction [the compound results in increased phosphorylation of MAPK8 protein] (PMID 19696094)
- GSTP2 protein affects the susceptibility to the compound (PMID 19696094)
- Mesna inhibits the reaction [GSTP2 protein affects the reaction [the compound results in increased phosphorylation of MAPK8 protein]] (PMID 19696094)
- Dexrazoxane inhibits the reaction [the compound results in increased expression of H2AX protein] (PMID 37690746)
- TRPM2 protein affects the reaction [the compound results in increased expression of H2AX protein] (PMID 39952379)
- Carnitine inhibits the reaction [the compound results in decreased expression of HAS2 mRNA] (PMID 37863343)
- TRPM2 protein affects the reaction [the compound results in decreased expression of HMOX1 mRNA] (PMID 39952379)
- Flavonoids inhibits the reaction [the compound results in decreased expression of HSD3B mRNA] (PMID 39239657)
- Flavonoids inhibits the reaction [the compound results in decreased expression of HSD3B protein] (PMID 39239657)
- ICA1 protein affects the susceptibility to the compound (PMID 11751995)
- the compound inhibits the reaction [Paraquat results in increased expression of ICAM1 mRNA] (PMID 36031164)
- ICAM1 protein affects the susceptibility to the compound (PMID 11591119)
- (4-formyl-9-methoxy-5-methyl-naphtho(2,3-b)furan-3-yl)methyl acetate inhibits the reaction [the compound results in decreased secretion of IFNG protein] (PMID 23395935)
- Fungal Polysaccharides inhibits the reaction [the compound results in decreased expression of IFNG mRNA] (PMID 32151603)
- ganoderic acid C2 inhibits the reaction [the compound results in decreased expression of IFNG protein] (PMID 37853057)
- IFNG protein inhibits the reaction [the compound results in increased abundance of Nitric Oxide] (PMID 10607705)
- Levamisole inhibits the reaction [the compound results in decreased expression of IFNG mRNA] (PMID 32151603)
- Levamisole inhibits the reaction [the compound results in decreased secretion of IFNG protein] (PMID 23395935)
- ganoderic acid C2 inhibits the reaction [the compound results in decreased expression of IGHA protein] (PMID 37853057)
- ganoderic acid C2 inhibits the reaction [the compound results in decreased expression of IGHG1 protein] (PMID 37853057)
- [the compound co-treated with Methotrexate co-treated with Fluorouracil] results in decreased expression of IL10 protein (PMID 31651976)
- [Doxorubicin co-treated with the compound] results in decreased expression of [IL12A protein binds to IL12B protein] (PMID 29228376)
- ganoderic acid C2 inhibits the reaction [the compound results in decreased expression of IL12A protein] (PMID 37853057)
- ganoderic acid C2 inhibits the reaction [the compound results in decreased expression of IL12B protein] (PMID 37853057)
- (4-formyl-9-methoxy-5-methyl-naphtho(2,3-b)furan-3-yl)methyl acetate inhibits the reaction [the compound results in decreased secretion of IL15 protein] (PMID 23395935)
- Levamisole inhibits the reaction [the compound results in decreased secretion of IL15 protein] (PMID 23395935)
- Fungal Polysaccharides inhibits the reaction [the compound results in decreased expression of IL17A protein] (PMID 32151603)
- Levamisole inhibits the reaction [the compound results in decreased expression of IL17A protein] (PMID 32151603)
- [the compound co-treated with Methotrexate co-treated with Fluorouracil] results in decreased expression of IL1A protein (PMID 31651976)
- [the compound co-treated with Methotrexate co-treated with Fluorouracil] results in decreased expression of IL1B protein (PMID 31651976)
- [Doxorubicin co-treated with the compound] results in decreased expression of IL1B protein (PMID 29228376)
- Fenofibrate inhibits the reaction [the compound results in increased expression of IL1B protein] (PMID 38278497)
- Fungal Polysaccharides inhibits the reaction [the compound results in decreased expression of IL1B protein] (PMID 32151603)
- Fungal Polysaccharides inhibits the reaction [the compound results in increased expression of IL1B protein] (PMID 29753871)
- ganoderic acid A inhibits the reaction [the compound results in increased expression of IL1B protein] (PMID 30506662)
- IL1B protein results in increased susceptibility to the compound (PMID 8634684)
- Levamisole inhibits the reaction [the compound results in decreased expression of IL1B protein] (PMID 32151603)
- levocabastine inhibits the reaction [the compound results in increased expression of IL1B protein] (PMID 38278497)
- VIP protein inhibits the reaction [the compound results in increased expression of IL1B protein] (PMID 18483878)
- (4-formyl-9-methoxy-5-methyl-naphtho(2,3-b)furan-3-yl)methyl acetate inhibits the reaction [the compound results in decreased secretion of IL2 protein] (PMID 23395935)
- Fungal Polysaccharides inhibits the reaction [the compound results in decreased expression of IL2 mRNA] (PMID 32151603)
- Levamisole inhibits the reaction [the compound results in decreased expression of IL2 mRNA] (PMID 32151603)
- Levamisole inhibits the reaction [the compound results in decreased secretion of IL2 protein] (PMID 23395935)
- Fungal Polysaccharides inhibits the reaction [the compound results in decreased expression of IL21 protein] (PMID 32151603)
- Levamisole inhibits the reaction [the compound results in decreased expression of IL21 protein] (PMID 32151603)
- Fungal Polysaccharides inhibits the reaction [the compound results in decreased expression of IL23A protein] (PMID 32151603)
- Levamisole inhibits the reaction [the compound results in decreased expression of IL23A protein] (PMID 32151603)
- Levamisole inhibits the reaction [the compound results in decreased secretion of IL23A protein] (PMID 23395935)
- [the compound co-treated with Methotrexate co-treated with Fluorouracil] results in decreased expression of IL3 protein (PMID 31651976)
- Fungal Polysaccharides inhibits the reaction [the compound results in decreased expression of IL4 protein] (PMID 32151603)
- ganoderic acid C2 inhibits the reaction [the compound results in decreased expression of IL4 protein] (PMID 37853057)
- Levamisole inhibits the reaction [the compound results in decreased expression of IL4 protein] (PMID 32151603)
- [the compound co-treated with Dexamethasone] inhibits the reaction [Paraquat results in increased expression of IL6 mRNA] (PMID 36031164)
- Donepezil inhibits the reaction [the compound results in increased expression of IL6 protein] (PMID 38825044)
- [Doxorubicin co-treated with the compound] results in decreased expression of IL6 protein (PMID 29228376)
- Fenofibrate inhibits the reaction [the compound results in increased expression of IL6 protein] (PMID 38278497)
- ganoderic acid A inhibits the reaction [the compound results in increased expression of IL6 protein] (PMID 30506662)
- Levamisole inhibits the reaction [the compound results in decreased secretion of IL6 protein] (PMID 23395935)
- levocabastine inhibits the reaction [the compound results in increased expression of IL6 protein] (PMID 38278497)
- Sizofiran promotes the reaction [the compound results in increased expression of IL6 mRNA] (PMID 10052129)
- Sizofiran promotes the reaction [the compound results in increased expression of IL6 protein] (PMID 10052129)
- asperuloside inhibits the reaction [the compound results in decreased expression of KIT protein] (PMID 38348709)
- asperuloside inhibits the reaction [[dorsomorphin co-treated with the compound] results in decreased expression of KIT protein] (PMID 38348709)
- [dorsomorphin co-treated with the compound] results in decreased expression of KIT protein (PMID 38348709)
- [the compound co-treated with Sizofiran] results in increased expression of KITL mRNA (PMID 10052129)
- [the compound co-treated with Sizofiran] results in increased expression of KLRB1C mRNA (PMID 10052129)
- 5-(N-methyl-N-propargylaminomethyl)-8-hydroxyquinoline inhibits the reaction [the compound results in increased expression of LAMA5 mRNA] (PMID 30760223)
- [the compound co-treated with Mecamylamine] results in increased expression of LCN2 mRNA (PMID 18433785)
- asperuloside promotes the reaction [the compound results in increased lipidation of MAP1LC3B protein] (PMID 38348709)

Compound: Cyclophosphamide (MeSH D003520)
